This is mainly cluster-based SS. It still includes pegs which annotation may be changed to a more precise one later. Present rhamnose related functions were used to define a functional specificity of initial gene cluster.

These are the curators' notes on the SEED subsystem Rhamnose containing glycans.